Pathway figure: Pathway to metabolites of Catharanthus roseus
Paper: PMC12582292
Possible Homo sapiens genes, matched automatically to the figure's text: THAS, GAL, CS
